Proposed model for SHP-dependent interspecies signaling
Interspecies Communication among Commensal and Pathogenic Streptococci. Laura C. Cook, et al. mBio. 2013 Jul-Aug;4(4):e00382-13. PMC3735184, F1

Proposed model for SHP-dependent interspecies signaling. In GAS (left), pro-SHP peptides, encoded by shp2 and shp3, are processed by Eep () and secreted by a yet-to-be-determined transporter. Secondary processing (proposed) produces a mature SHP pheromone that is imported by Opp (). SHPs interact with Rgg3, disrupting transcriptional repression of shp promoters, and interact with Rgg2 to induce transcription of shp promoters. SHP production and response in group B and G streptococcus is proposed on the right half of the figure. Pro-SHP peptides encoded by rgg-adjacent genes are proposed to follow a secretory, processing, and importation pathway similar to that of GAS. RovS and SDEG_0529 are orthologs of Rgg2 and, at least in the case of RovS, display transcriptional activation properties described herein.
